Pathway figure: Plasmodium falciparum Alpha-linolenic acid metabolism pathway (adapted from http://www.kegg.com/) showing metabolites detected in our study
Paper: Metabolomic Analysis of Patient Plasma Yields Evidence of Plant-Like α-Linolenic Acid Metabolism in Plasmodium falciparum. Viswanathan Lakshmanan, et al. J Infect Dis. 2012 Jul 15;206(2):238-248. PMC3490690, F4
Candidate Homo sapiens genes, from OCR of the figure and alias matching: FADS2

Caption: Plasmodium falciparum α-linolenic acid metabolism pathway (adapted from http://www.kegg.com/) showing metabolites detected in our study. A, Metabolites shown in bold font were detected in our initial liquid chromatography–mass spectrometry analysis of plasma and erythrocyte samples, underlining indicates metabolites with specific formulas detected by 13C labeling, single asterisks represent metabolites with redundant formulas detected by 13C labeling, italicized metabolites were confirmed by tandem mass spectrometry, and double asterisks represent enzyme identification numbers for which the P. falciparum enzyme sequences had domains matching those in enzyme sequences from plants. B, Reverse transcription–polymerase chain reaction data showing expression in the late asexual stage of 14 Plasmodium falciparum genes identified in ortholog searches (Table ). Primer pairs used are shown in Table and indicated at the top of the lanes. bp, base pairs; M, 1 kb Plus DNA ladder (Invitrogen); −, first-strand complementary DNA (cDNA) synthesis reactions without reverse transcriptase; +, first-strand complementary DNA (cDNA) synthesis reactions with reverse transcriptase.
